A drug

[Properties]
* Type: Monoclonal antibody

[Efficacy]
* Antithrombotic, Anti-CD5 antibody

[Targets]
* CD5

[Pathways of the targets]
* Hematopoietic cell lineage (hsa04640)

Name of this drug: Zolimomab aritox (USAN)
KEGG drug D06381
Also called: Orthozyme CD5 plus (TN)

[Classification]
* Target-based classification of drugs > Cell surface molecules and ligands > Other cell surface molecules > CD molecules > CD5

[Cross-references]
* CAS: 141483-72-9
* PubChem: 47208038
